rhapontigenin
Homo sapiens, Comparative Toxicogenomics Database, MeSH C431126

Rhapontigenin analog results in increased activity of protein:
- ESR1 (PMID 17935960)
- ESR2 (PMID 17692514)

Interactions in context:
- Fulvestrant inhibits the reaction [rhapontigenin analog results in increased activity of ESR2 protein] (PMID 17692514, 17935960)
- rhapontigenin analog inhibits the reaction [Lipopolysaccharides results in increased activity of TF protein] (PMID 16507316)
